# Lymphocystis disease virus putative XPG/RAD2-type nuclease
KEGG ortholog K27487

Functional classification
* KEGG Orthology (KO) > Not Included in Pathway or Brite > Unclassified: genetic information processing > Viral proteins
